ternatin C3 biosynthesis (MetaCyc pathway)

1 reaction in ModelSEED biochemistry, ordered through shared intermediates.

1. Ternatin C5 + 1-O-coumaroyl-beta-D-glucose <=> D-Glucose + H+ + ternatin C3
  unnamed reaction, rxn41225

Classes: Anthocyanin Biosynthesis; Flavonoid Biosynthesis; Phenylpropanoid Derivative Biosynthesis; Secondary Metabolite Biosynthesis